Fatty acid biosynthesis in Streptococcus mutans serotype c (strain ATCC 700610 / UA159)

Class: Lipid metabolism

Member: Beta-ketoacyl-[acyl-carrier-protein] synthase III, gene fabH (SMU_1744), UniProt Q8DSN2, EC 2.3.1.180
  malonyl-[ACP] + acetyl-CoA + H(+) = 3-oxobutanoyl-[ACP] + CO2 + CoA [RHEA:12080]
  Location: Cytoplasm
  Evidence for the pathway: by sequence model
Member: Trans-2-decenoyl-[acyl-carrier-protein] isomerase, gene fabM (SMU_1746c), UniProt Q8DSN0, EC 5.3.3.14
  (2E)-decenoyl-[ACP] = (3Z)-decenoyl-[ACP] [RHEA:23568]
  Function: Catalyzes the isomerization of trans-2-decenoyl-ACP to cis-3-decenoyl-ACP (By similarity). Required for survival at low pH.
